Organism: Homo sapiens

Regulation collected from pathway and interaction resources:
POLH (DNA polymerase eta) activates [this gene product] [BioGRID, ELM, HINT, HPRD, Lit-BM-17, SPIKE; PMID 34725419, 19170759, 22691049, 24409475, 15189446, 15380106, 21690293, 22828282, 16824193, 19157994]
ANAPC1+ANAPC10+ANAPC11+ANAPC13+ANAPC2+ANAPC4+ANAPC5+ANAPC7+CDC16+CDC23+CDC26+CDC27 complex inhibits [this gene product] [SIGNOR; PMID 23287467]
CDC20 (Cell division cycle protein 20 homolog) inhibits [this gene product] [SIGNOR; PMID 23287467]
FANCA+FANCB+FANCC+FANCE+FANCF+FANCG+FANCL+FANCM complex activates [this gene product] [SPIKE; PMID 19622405]
FZR1 (Fizzy-related protein homolog) inhibits [this gene product] [SIGNOR; PMID 23287467]
Signalling regulators without a cited paper, each activates [this gene product]: DCLRE1A+ERCC1+ERCC4 [KEGG-MEDICUS]
AR (Androgen receptor) regulates transcription of [this gene product] [HTRIdb; PMID 20610535]
hsa-miR-30c targets the mRNA of [this gene product] [miRTarBase; PMID 31511498]
hsa-miR-96 targets the mRNA of [this gene product] [miRTarBase; PMID 22761336]
Binding partners, no direction known: FHL2 [HPRD, InnateDB, Lit-BM-17, SPIKE; PMID 10906324, 16713569]; MAD2L2 [BioGRID, HINT, HPRD, Lit-BM-17, SPIKE; PMID 12529368, 23287467, 11485998, 15380106, 21690293, 22303021, 22828282, 22859295, 22859296, 23143872, 30111544, 33314657, 15189446, 20164194, 21926160]; PCNA [BioGRID, SPIKE; PMID 25614517, 20074045]; POLD3 [ELM, HINT, Lit-BM-17; PMID 26982350, 23254330]; POLI [ELM, HINT, HPRD, Lit-BM-17; PMID 19170759, 24409475, 15189446]; POLK [ELM, HINT, HPRD, Lit-BM-17, SPIKE; PMID 19170759, 23143872, 23220741, 24409475, 26982350, 15189446, 15380106, 22859295, 26903512]; POLM [SPIKE; PMID 15189446]; POLQ [SPIKE; PMID 15189446]

Intercellular roles and location: intracellular

Target: REV1
Identifier: Q9UBZ9
Protein name: Translesion synthesis protein REV1